Pathway: fatty acid biosynthesis
Organism: Parastagonospora nodorum (strain SN15 / ATCC MYA-4574 / FGSC 10173) (Glume blotch fungus) (Phaeosphaeria nodorum)

Class: Lipid metabolism

Member: Very-long-chain 3-oxoacyl-CoA reductase, gene SNOG_13627, UniProt Q0U3N7, EC 1.1.1.330
  a very-long-chain (3R)-3-hydroxyacyl-CoA + NADP(+) = a very-long-chain 3-oxoacyl-CoA + NADPH + H(+) [RHEA:48680]
  Location: Endoplasmic reticulum membrane; Single-pass membrane protein
  Function: Component of the microsomal membrane bound fatty acid elongation system, which produces the 26-carbon very long-chain fatty acids (VLCFA) from palmitate. Catalyzes the reduction of the 3-ketoacyl-CoA intermediate that is formed in each cycle of fatty acid elongation. VLCFAs serve as precursors for ceramide and sphingolipids.
  Evidence for the pathway: by similarity
